EC 1.14.14.90, isoflavone 2'-hydroxylase (SABIO-RK enzyme)
Other names: isoflavone,NADPH:oxygen oxidoreductase (2'-hydroxylating); isoflavone 2'-monooxygenase; CYP81E1; CYP Ge-3
Class: Oxidoreductases > Acting on paired donors with incorporation of molecular oxygen > With reduced flavin or flavoprotein as one donor, and incorporation of one atom of oxygen

Reactions measured:
- H+ + NADPH + O2 + Formononetin <-> H2O + NADP+ + 2'-Hydroxyformononetin
- H+ + NADPH + O2 + Biochanin A <-> H2O + NADP+ + 2'-Hydroxybiochanin A